Signalling family: RA signalling
Organism: Homo sapiens
Source: CellChatDB v2

Ligand -> receptor pairs (+ joins subunits):
RA (made or released through ALDH1A1+ALDH1A1) -> RARA+CRABP2 (non-protein signaling)
RA (made or released through ALDH1A1+ALDH1A1) -> RARA+RXRA+CRABP2 (non-protein signaling)
RA (made or released through ALDH1A1+ALDH1A1) -> RARB+CRABP2 (non-protein signaling)
RA (made or released through ALDH1A1+ALDH1A1) -> RARB+RXRB+CRABP2 (non-protein signaling)
RA (made or released through ALDH1A1+ALDH1A1) -> RARG+CRABP2 (non-protein signaling)
RA (made or released through ALDH1A1+ALDH1A1) -> RARG+RXRG+CRABP2 (non-protein signaling)
RA (made or released through ALDH1A1+ALDH1A1) -> RXRA+CRABP2 (non-protein signaling)
RA (made or released through ALDH1A1+ALDH1A1) -> RXRB+CRABP2 (non-protein signaling)
RA (made or released through ALDH1A1+ALDH1A1) -> RXRG+CRABP2 (non-protein signaling)
RA (made or released through ALDH1A1+ALDH1A1) -> RORB (non-protein signaling)
RA (made or released through ALDH1A2) -> RARA+CRABP2 (non-protein signaling)
RA (made or released through ALDH1A2) -> RARA+RXRA+CRABP2 (non-protein signaling)
RA (made or released through ALDH1A2) -> RARB+CRABP2 (non-protein signaling)
RA (made or released through ALDH1A2) -> RARB+RXRB+CRABP2 (non-protein signaling)
RA (made or released through ALDH1A2) -> RARG+CRABP2 (non-protein signaling)
RA (made or released through ALDH1A2) -> RARG+RXRG+CRABP2 (non-protein signaling)
RA (made or released through ALDH1A2) -> RXRA+CRABP2 (non-protein signaling)
RA (made or released through ALDH1A2) -> RXRB+CRABP2 (non-protein signaling)
RA (made or released through ALDH1A2) -> RXRG+CRABP2 (non-protein signaling)
RA (made or released through ALDH1A2) -> RORB (non-protein signaling)
RA (made or released through ALDH1A3) -> RARA+CRABP2 (non-protein signaling)
RA (made or released through ALDH1A3) -> RARA+RXRA+CRABP2 (non-protein signaling)
RA (made or released through ALDH1A3) -> RARB+CRABP2 (non-protein signaling)
RA (made or released through ALDH1A3) -> RARB+RXRB+CRABP2 (non-protein signaling)
RA (made or released through ALDH1A3) -> RARG+CRABP2 (non-protein signaling)
RA (made or released through ALDH1A3) -> RARG+RXRG+CRABP2 (non-protein signaling)
RA (made or released through ALDH1A3) -> RXRA+CRABP2 (non-protein signaling)
RA (made or released through ALDH1A3) -> RXRB+CRABP2 (non-protein signaling)
RA (made or released through ALDH1A3) -> RXRG+CRABP2 (non-protein signaling)
RA (made or released through ALDH1A3) -> RORB (non-protein signaling)

Ligand-side genes: ALDH1A1 (Aldehyde dehydrogenase 1A1); ALDH1A2 (Retinal dehydrogenase 2); ALDH1A3 (Retinaldehyde dehydrogenase 3)
Receptor genes: CRABP2 (Cellular retinoic acid-binding protein 2); RARA (Retinoic acid receptor alpha); RARB (Retinoic acid receptor beta); RARG (Retinoic acid receptor gamma); RORB (Nuclear receptor ROR-beta); RXRA (Retinoic acid receptor RXR-alpha); RXRB (Retinoic acid receptor RXR-beta); RXRG (Retinoic acid receptor RXR-gamma)